Organism: Streptococcus agalactiae serotype III (strain NEM316)

Member: Thymidylate synthase, gene thyA (gbs1385), UniProt Q8E4L6, EC 2.1.1.45
  dUMP + (6R)-5,10-methylene-5,6,7,8-tetrahydrofolate = 7,8-dihydrofolate + dTMP [RHEA:12104]
  Location: Cytoplasm
  Function: Catalyzes the reductive methylation of 2'-deoxyuridine-5'-monophosphate (dUMP) to 2'-deoxythymidine-5'-monophosphate (dTMP) while utilizing 5,10-methylenetetrahydrofolate (mTHF) as the methyl donor and reductant in the reaction, yielding dihydrofolate (DHF) as a by-product. This enzymatic reaction provides an intracellular de novo source of dTMP, an essential precursor for DNA biosynthesis.
  Evidence for the pathway: by sequence model

Pathway: dTTP biosynthesis (pyrimidine metabolism) in Streptococcus agalactiae serotype III (strain NEM316).
